Candidate Homo sapiens genes, from OCR of the figure and alias matching: CTDSPL, COL4A2, TNFRSF11B, ZFP36, ROR2, COL1A1, STAT3, MGP, FMOD, INHBA, SMAD1, DCN, LUM, HTRA1, TGFBR1, TGFBR3, RHOD, COL12A1, BAMBI, SERPINE2, SERPINE1

Caption: Downregulation of TGFβ pathway genes in iMYC cells. (A) Network analysis of the iMYC signature showed that a large number of the 263 commonly downregulated genes form a broad functional network as indicated by the connecting lines, each representing a known literature-based link between the genes (Ingenuity Pathway Analysis database). A color key defining the types of interactions between the genes is shown. The network centered around the TGFβ pathway is enlarged for better visualization and the genes are highlighted in blue to show direct involvement in TGFβ signaling or in gray to show indirect association with the pathway. Other major nodes are centered around IL-6 and IGF-1 (schematics of these pathways and the genes that are altered in iMYC cells are shown in ). (B) Real-time quantitative PCR (qPCR) analysis of genes in the iMYC signature that are involved in TGFβ signaling. Two of the three iMYC cell lines (iMYC 1: black bars; iMYC 2: gray bars) that were used in microarray experiments were used for qPCR validation. Expression levels are normalized to GAPDH and shown relative to expression levels of eMYC cells set as “1.”
Paper: Gene expression signature of c-MYC-immortalized human fibroblasts reveals loss of growth inhibitory response to TGFβ. Myra L Wang, et al. Cell Cycle. 2011 Aug 1;10(15):2540-2548. PMC3180192, F2
Pathway figure: TGFB pathway genes in iMYC cells
